# signal peptidase complex subunit 3
KEGG ortholog K12948
Symbol: SPCS3, SPC3
EC: 3.4.-.-

[Pathways]
- Protein export (map03060)

[Genes in model organisms]
- Homo sapiens (human): SPCS3
- Mus musculus (house mouse): Arxes1, Spcs3, Arxes2
- Drosophila melanogaster (fruit fly): Spase22-23
- Caenorhabditis elegans (nematode): spcs-3
- Saccharomyces cerevisiae (budding yeast): SPC3
- Arabidopsis thaliana (thale cress): AT3G05230, AT5G27430
- Rattus norvegicus (rat): Arxes2, Arxes1, Spcs3
- Danio rerio (zebrafish): spcs3
- Schizosaccharomyces pombe (fission yeast): spc3
- Oryza sativa japonica (Japanese rice): SPC22, 4347817

[References]
- Meyer HA and Hartmann E. The yeast SPC22/23 homolog Spc3p is essential for signal peptidase activity. J Biol Chem 272:13159-64 (1997) PMID:9148931
